4,5-Dihydro-1-(3-(trifluoromethyl)phenyl)-1H-pyrazol-3-amine
Homo sapiens, Comparative Toxicogenomics Database, MeSH D015772

4,5-Dihydro-1-(3-(trifluoromethyl)phenyl)-1H-pyrazol-3-amine results in decreased activity of protein:
- ALOX5 (PMID 3020588)
